Reactions and enzymes of one metabolic pathway
- toluene methyl-monooxygenase (EC 1.14.15.26): p-xylene + O2 + 2 reduced ferredoxin [iron-sulfur] cluster + 2 H+ = 4-methylbenzyl alcohol + 2 oxidized ferredoxin [iron-sulfur] cluster + H2O
   note: natural substrates, generic, protein
   ids: KEGG R05288; MetaCyc RXN-8579; BRENDA BR52309
- benzaldehyde dehydrogenase (NAD+) (EC 1.2.1.28) [Homo sapiens ALDH1A1, ALDH1B1, ALDH3A1, ALDH3B1; Mus musculus Aldh1a1, Aldh1b1, Aldh3a1, Aldh3b1; Bacillus subtilis subsp. subtilis str. 168 yfmT]; aldehyde dehydrogenase (NAD+) (EC 1.2.1.3) [Homo sapiens ALDH1A1, ALDH1B1, ALDH3A2, ALDH3B2, ALDH7A1, ALDH9A1, ALDH2; Mus musculus Aldh1a1, Aldh1a7, Aldh1b1, Aldh3a2, Aldh3b2, Aldh3b3, Aldh7a1, Aldh9a1, Aldh2; Saccharomyces cerevisiae S288C ALD2, ALD3, HFD1; Arabidopsis thaliana ALDH22A1, ALDH2B4, ALDH2B7, ALDH2C4, ALDH3F1, ALDH3H1, ALDH3I1, ALDH7B4; Bacillus subtilis subsp. subtilis str. 168 ywdH, aldX, dhaS, aldY]; aminomuconate-semialdehyde dehydrogenase (EC 1.2.1.32) [Homo sapiens ALDH8A1; Mus musculus Aldh8a1]; 2-hydroxymuconate-6-semialdehyde dehydrogenase (EC 1.2.1.85): p-methylbenzaldehyde + NAD+ + H2O = p-methylbenzoate + NADH
   note: natural substrates
   ids: MetaCyc RXN-8582; SABIO-RK 6961; BRENDA BS231549
- aldose reductase (EC 1.1.1.21) [Homo sapiens AKR1B1; Mus musculus Akr1b7, Akr1b8, Akr1b1; Saccharomyces cerevisiae S288C GRE3]; aryl-alcohol dehydrogenase (EC 1.1.1.90) [Homo sapiens ADH1B, ADH1C]: 4-methylbenzyl alcohol + NAD+ = 4-methylbenzaldehyde + NADH + H+
   note: natural substrates
   ids: KEGG R05282; MetaCyc RXN-8581; SABIO-RK 4891; BRENDA BS257262
Gene names in square brackets are Swiss-Prot proteins with that EC number.

Pathway: 1,4-dimethylbenzene degradation to 4-methylbenzoate (MetaCyc pathway; reactions matched in BKMS-react)